Relations of Homo sapiens AK2 in Recon X, through Pathway Commons
These relations were computed from reaction records, so a cited paper may support only one of the underlying steps.

AK2 catalyses a step that follows the step catalysed by ACSL1 [PMID 195572, 5484814, 6182143, 8843353, 9434148, 9784915 and 7 more]; ACSL3 [PMID 195572, 5484814, 6182143, 8843353, 9434148, 9784915 and 11 more]; ACSL4 [PMID 195572, 5484814, 6182143, 8843353, 9434148, 9784915 and 8 more]; ACSL5 [PMID 195572, 5484814, 6182143, 8843353, 9434148, 9784915 and 7 more]; ACSM1 [PMID 195572, 3297476, 8843353, 9434148, 10434065, 11470804 and 1 more]; ACSS1 [PMID 195572, 4326157, 8843353, 9434148, 11150295, 11485571]; AK3 [PMID 195572, 8843353, 9434148, 11485571]; GMPS [PMID 195572, 4073493, 5484814, 6182143, 7706277, 8089153 and 4 more]; HLCS [PMID 195572, 5484814, 6182143, 7732023, 8843353, 9434148 and 8 more]; NME4 [PMID 195572, 8843353, 9099850, 9434148, 11485571].
AK2 catalyses a step that precedes the step catalysed by ACSL1 [PMID 195572, 8843353, 9434148, 9784915, 10479480, 10675551 and 2 more]; ACSL3 [PMID 195572, 8843353, 9434148, 9784915, 10479480, 10675551 and 2 more]; ACSL4 [PMID 195572, 8843353, 9434148, 9784915, 10479480, 10675551 and 2 more]; ACSL5 [PMID 195572, 8843353, 9434148, 9784915, 10479480, 10675551 and 2 more]; AK3 [PMID 195572, 8843353, 9434148, 11485571]; AK5 [PMID 213049, 1657002, 8399394, 9342341, 9593124, 10215863 and 1 more]; ATP5F1A [PMID 195572, 8843353, 9434148, 11485571, 11959398, 12110673 and 1 more]; ATP5F1B [PMID 195572, 8843353, 9434148, 11485571, 11959398, 12110673 and 1 more]; ATP5F1C [PMID 195572, 8843353, 9434148, 11485571, 11959398, 12110673 and 1 more]; ATP5F1D [PMID 195572, 8843353, 9434148, 11485571, 11959398, 12110673 and 1 more]; ATP5F1E [PMID 195572, 8843353, 9434148, 11485571, 11959398, 12110673 and 1 more]; ATP5MC1 [PMID 195572, 8843353, 9434148, 11485571, 11959398, 12110673 and 1 more]; ATP5MC2 [PMID 195572, 8843353, 9434148, 11485571, 11959398, 12110673 and 1 more]; ATP5MC3 [PMID 195572, 8843353, 9434148, 11485571, 11959398, 12110673 and 1 more]; ATP5ME [PMID 195572, 8843353, 9434148, 11485571, 11959398, 12110673 and 1 more]; ATP5MF [PMID 195572, 8843353, 9434148, 11485571, 11959398, 12110673 and 1 more]; ATP5MG [PMID 195572, 8843353, 9434148, 11485571, 11959398, 12110673 and 1 more]; ATP5PB [PMID 195572, 8843353, 9434148, 11485571, 11959398, 12110673 and 1 more]; ATP5PD [PMID 195572, 8843353, 9434148, 11485571, 11959398, 12110673 and 1 more]; ATP5PF [PMID 195572, 8843353, 9434148, 11485571, 11959398, 12110673 and 1 more]; CMPK1 [PMID 40615, 213049, 1657002, 5484814, 6182143, 8399394 and 5 more]; CPS1 [PMID 195572, 1550832, 8843353, 9434148, 11485571]; DCTD [PMID 213049, 1657002, 7642519, 7685356, 8399394, 9342341 and 2 more]; NME4 [PMID 195572, 8843353, 9099850, 9434148, 11485571]; NSF [PMID 195572, 8843353, 9434148, 11485571, 11959398, 12110673 and 1 more].
AK2 catalyses a step that precedes the step catalysed by SLC25A19 [PMID 195572, 8843353, 9434148, 11226231, 11485571].
AK2 controls consumption of 2'-deoxycytidine [PMID 213049, 1657002, 8399394, 9342341, 9593124, 12036920]; ADP [PMID 195572, 8843353, 9434148, 11485571]; adenosine 5'-monophosphate [PMID 195572, 8843353, 9434148, 11485571].
AK2 controls production of 2'-deoxycytosine 5'-monophosphate(2-) [PMID 213049, 1657002, 8399394, 9342341, 9593124, 12036920]; ADP [PMID 195572, 8843353, 9434148, 11485571]; adenosine 5'-monophosphate [PMID 195572, 8843353, 9434148, 11485571].